YNCD0012W (SGD:S000006531)
Organism: Saccharomyces cerevisiae S288C
Type: Gene Ontology causal activity model

Annotated activities:
- YNCD0012W acts in translational elongation [PMID 9023104]
- YNCD0012W has triplet codon-amino acid adaptor activity [PMID 9023104]
Other statements:
- YNCD0012W (located in cytosol) [PMID 9023104]